Kinase or kinase group: DCAMKL1 (doublecortin-like kinase 1)
Species: Mus musculus
Database: Phospho.ELM

Substrates and sites (1):
- Dclk1 (doublecortin-like kinase 1): S382 GEGDELGRRHSLQRGWRREES; PMID 11884394
